MIR2392 (Homo sapiens): relations recorded in Comparative Toxicogenomics Database

MIR2392 is affected by decabromodiphenyl ether [PMID 34166751]; sodium arsenite [PMID 28972549]; toluene [PMID 28245982].